Organisms with evidence: Arabidopsis thaliana
Source: PlantCyc 17.0

Reaction steps:
1. chlorophyll a + 3 H+ => pheophytin a + Mg2+ (EC 4.99.1.10)
   no enzyme is linked to this step in the database
2. pheophytin a + H2O => pheophorbide a + phytol + 2 H+ (EC 3.1.1.14)
   enzyme: chlorophyllase [Ginkgo biloba], encoded by GbCLH; inhibited by pheophytin b (competitive); evidence: PMID 1661027
   enzyme: pheophytinase a [Arabidopsis thaliana], encoded by CRN1 (AT5G13800); evidence: PMID 19304936. Note: Pheophytinase (PPH) in Arabidopsis acts to dephytylate pheophytin (phein), a Mg-free chlorophyll pigment, based on in vitro assays and the metabolic phenotype of pph-1 mutants. Ser-221 is likely an active site residue in this protein since complementation of the pph-1 mutant as well as the in vitro activity of this enzyme depend upon this amino acid. In addition, PPH does not appear to use chlorophyll as a substrate in vitro. PPH localizes to the chloroplast, most likely as a soluble protein in the stroma. PHH transcript levels rise during senescence indicating that this enzyme likely plays a role in chlorophyll breakdown in senescing leaves. The lack of degradation of thylakoid membranes and the accumulation of chlorophyll degradation intermediates in these leaves with a "stay-green" phenotype in pph-1 further support this hypothesis. Based on sequence similarity, orthologs of PPH may be distributed widely in algae and land plants, but they do not appear to be present in cyanobacteria.
   enzyme: chlorophyllase [Ailanthus altissima], gene not recorded; inhibited by protochlorophyll a (competitive)
   enzyme: chlorophyllase [Capsicum annuum], gene not recorded; inhibited by Fe2+, pheophytin b (competitive), Hg2+
3. pheophorbide a + dioxygen + 2 reduced ferredoxin [iron-sulfur] cluster + 2 H+ => epoxypheophorbide a + H2O + 2 oxidized ferredoxin [iron-sulfur] cluster
   no enzyme is linked to this step in the database
4. epoxypheophorbide a + H2O => red chlorophyll catabolite (spontaneous)
5. red chlorophyll catabolite + 2 reduced ferredoxin [iron-sulfur] cluster + 2 H+ => primary fluorescent chlorophyll catabolite + 2 oxidized ferredoxin [iron-sulfur] cluster (EC 1.3.7.12)
   enzyme: red chlorophyll catabolite reductase [Arabidopsis thaliana], encoded by RCCR (AT4G37000); evidence: PMID 10743659, 12223835. Note: The Arabidopsis thaliana RCCR gene was expressed in E. coli and shown to encode a protein with red chlorophyll catabolite (RCC) reductase activity. This enzyme catalyzes the reduction of the C20/21 double bond of RCC to form a primary fluorescent catabolite (pFCC). This step depends on the presence of reduced ferredoxin (Fd) which is generated either by NADPH through the pentose phosphate cycle or by the action of photosystem I. The enzyme was shown to catalyze the formation of two stereoisomeric forms of pFCC: pFCC-1 and pFCC-2 (as well as another unidentified third catabolite). Interestingly, whilst the native enzyme would catabolize the formation of both stereoisomers, the E. coli recombinant protein would predominantly produce pFCC-1. It has been postulated that RCCR stereospecificity might be defined through its interaction with pheophorbide a oxygenase [PMID 12223836, 10743659].

Genes (3): GbCLH, CRN1, RCCR

This is the pathway chlorophyll a degradation II

Identifier: PWY-6927
Pathway class: Chlorophyll a Degradation
Linked pathways: chlorophyll a -> chlorophyll cycle; phytol -> phytol salvage pathway
Expected taxonomic range: Viridiplantae
References: PMID 16448336, 19304932, 17996203, 19304936, 21934147, 20727617, 15012204

Summary:
General Background Chlorophyll degradation, corresponding to the loss of green color, is an integral part of leaf senescence and fruit ripening [PMID 16113212, 15012204, 10767575, 12675736]. Chlorophyll degradation may follow one of two routes, likely depending on the physiogical context in which it occurs. This pathway, chlorophyll a degradation II, begins in the chloroplast and may be the primary route for chlorophyll degradation in senescing leaves in Arabidopsis thaliana col and other species, such as broccoli (Brassica oleracea) [PMID 19304936, 20727617]. Meanwhile, the chlorophyll a degradation I pathway may be cytosolic and may operate during fruit senescence and in response to pathogens and wounding [PMID 15598807, 18633118]. Both of these pathways appear to lead to the production of a colourless, blue-fluorescing intermediate (primary fluorescent chlorophyll catabolite or pFCC) via the formation of a red chlorophyll catabolite (RCC). Following export of pFCC from the chloroplast, the final steps of chlorophyll catabolism are species-specific and involve a diversity of modifications of pFCC before the catabolites are finally stored in the vacuole in the form of a nonfluorescent chlorophyll catabolite, or NCCs [PMID 15012204, 16448336]. NCCs share a common tetrapyrrolic skeleton with an oxygenolytically opened porphyrin macrocycle, with peripheral, species-specific modification at several side chains within different NCCs. The final conversion of modified FCCs to NCCs is a non-enzymatic reaction catalyzed by the acidic vacuolar pH. About This Pathway In this route of chlorophyll degradation, the magnesium is removed from chlorophyll a prior to the dephytylation step. The first enzyme in this pathway has not been discovered to date, but the pheophyinase (PPH) enzyme catalyzing the second reaction in Arabidopsis thaliana col has been identified and characterized [PMID 19304936]. Evidence for this alternative route was collected after it was observed that the two chlorophyllases that catalyze the first step of the chlorophyll a degradation I variant pathway are not required for chlorophyll breakdown during leaf senescence in Arabidopsis thaliana col [PMID 17996203]. It was also noted that PPH transcript levels are upregulated in senescing Arabidopsis leaves [PMID 19304936]. The next two steps, which are shared by both variant pathways, are decisive in the loss of green colour. The ring-opening of, and production of the first identifiable colourless product pFCC from pheophorbide a requires two proteins from gerontoplasts membranes and stroma. Opening of the ring through oxygenolysis of pheophorbide a is catalyzed by the membrane-localized, nonheme iron-containing monooxygenase, pheophorbide a oxygenase (PaO) which yields red bilin RCC. This compound is channeled to RCCR which further reduces it to form pFCC. Both enzymes use reduced ferredoxin as immediate electron donor [PMID 15012204].
